EC 3.5.3.17: guanidinopropionase

Reaction catalysed:
- 3-guanidinopropanoate + H2O = urea + beta-alanine
Comments:
- Also acts, more slowly, on taurocyamine and 4-guanidinobutanoate.
Class: Hydrolases (EC 3.-.-.-) > Acting on carbon-nitrogen bonds, other than peptide bonds (EC 3.5.-.-) > In linear amidines (EC 3.5.3.-)
Rhea reactions: 3-guanidinopropanoate + H2O = urea + beta-alanine (RHEA:16029); 4-guanidinobutanoate + H2O = urea + 4-aminobutanoate (RHEA:19501); taurocyamine + H2O = urea + taurine (RHEA:75931)
Cofactors recorded on its proteins: Mn(2+) (4)
Pathways recorded on its proteins:
- Nitrogen metabolism; urea cycle; L-ornithine and urea from L-arginine (3)

Swiss-Prot proteins (4 in 4 organisms):
- Homo sapiens (Human): AGMAT (Q9BSE5)
- Mus musculus (Mouse): Agmat (A2AS89)
- Pseudomonas aeruginosa (strain ATCC 15692 / DSM 22644 / CIP 104116 / JCM 14847 / LMG 12228 / 1C / PRS 101 / PAO1): gpuA (Q9I6K2)
- Rattus norvegicus (Rat): Agmat (Q0D2L3)
